# Reduced Folate Carrier (Folate transporter 1, SLC19A1, UniProt P41440)

Organism: Homo sapiens

## Function
Transporter for the intake of folate. Uptake of folate in human placental choriocarcinoma cells occurs by a novel mechanism called potocytosis which functionally couples three components, namely the folate receptor, the folate transporter, and a V-type H(+)-pump.

## Transport
Folic acid: Extracellular Space <=> Cytoplasm; transporter in Cell Membrane